methylselenic acid
Rattus norvegicus, Comparative Toxicogenomics Database, MeSH C008493

Methylselenic acid affects the expression of protein:
- Bax, Bcl2, Ccnd1, Cdkn1a, Cdkn1b (PMID 12017302)
